MNXR177612: ferredoxin:thioredoxin disulfide oxidoreductase

Reaction: H(+) (MNXM1) + 2 Reduced-ferredoxins (MNXM681091) + Ox-Thioredoxin (MNXM729080) = 2 Oxidized-ferredoxins (MNXM588581) + Red-Thioredoxin (MNXM741336)
Mass and charge balanced.
EC numbers: 1.8.7.2 (ferredoxin:thioredoxin reductase)

The same reaction in each source database:
- ModelSEED rxn25944 (ferredoxin:thioredoxin disulfide oxidoreductase; RXN-9944.c; ferredoxin:thioredoxin reductase): 2 H+ + Ox-Thioredoxin + 2 Reduced-ferredoxins = 2 Oxidized-ferredoxins + Red-Thioredoxin
- ModelSEED rxn38510 (RXN-9944.d; ferredoxin:thioredoxin disulfide oxidoreductase; ferredoxin:thioredoxin reductase): 2 H+ + Ox-Thioredoxin + 2 Reduced-ferredoxins = 2 Oxidized-ferredoxins + Red-Thioredoxin
